aceturic acid
Mus musculus, Comparative Toxicogenomics Database, MeSH C006368

Effects on cell and tissue processes:
- [Diquat affects amino acid metabolic process] which results in increased abundance of aceturic acid, in Kidney (PMID 36851058)
- [Podophyllotoxin affects amino acid metabolic process] which results in increased abundance of aceturic acid, in Heart (PMID 39706312)
